MNXR108139: CDP-4-dehydro-3,6-dideoxy-D-glucose:NAD+ 3-oxydoreductase

Reaction: NADH + CDP-4-dehydro-6-deoxy-alpha-D-glucose + H(+) = CDP-4-dehydro-3,6-dideoxy-alpha-D-glucose + NAD(+) + H2O
Mass and charge balanced.
Compounds:
- NADH (MNXM10; chebi:57945), C21H27N7O14P2, charge -2, SMILES NC(=O)C1=CN([C@@H]2O[C@H](COP(=O)([O-])OP(=O)([O-])OC[C@H]3O[C@@H](N4C=NC5=C4N=CN=C5N)[C@H](O)[C@@H]3O)[C@@H](O)[C@H]2O)C=CC1
- CDP-4-dehydro-6-deoxy-alpha-D-glucose (MNXM1370; chebi:138808), C15H21N3O15P2, charge -2, SMILES C[C@H]1O[C@H](OP(=O)([O-])OP(=O)([O-])OC[C@H]2O[C@@H](N3C=CC(N)=NC3=O)[C@H](O)[C@@H]2O)[C@H](O)[C@@H](O)C1=O
- H(+) (MNXM1; mnx:PROTON), H, charge 1, SMILES [H+]
- CDP-4-dehydro-3,6-dideoxy-alpha-D-glucose (MNXM736332; chebi:70783), C15H21N3O14P2, charge -2, SMILES C[C@H]1O[C@H](OP(=O)([O-])OP(=O)([O-])OC[C@H]2O[C@@H](N3C=CC(N)=NC3=O)[C@H](O)[C@@H]2O)[C@H](O)CC1=O
- NAD(+) (MNXM8; chebi:57540), C21H26N7O14P2, charge -1, SMILES NC(=O)C1=CC=C[N+]([C@@H]2O[C@H](COP(=O)([O-])OP(=O)([O-])OC[C@H]3O[C@@H](N4C=NC5=C4N=CN=C5N)[C@H](O)[C@@H]3O)[C@@H](O)[C@H]2O)=C1
- H2O (WATER; mnx:WATER), H2O, charge 0, SMILES [H]O[H]
EC numbers: 1.17.1.1 (CDP-4-dehydro-6-deoxyglucose reductase)

The same reaction in each source database:
- KEGG R03391 (CDP-4-dehydro-3,6-dideoxy-D-glucose:NAD+ 3-oxydoreductase): CDP-4-dehydro-3,6-dideoxy-D-glucose + NAD+ + H2O <=> CDP-4-dehydro-6-deoxy-D-glucose + NADH + H+
- Rhea 19653: CDP-4-dehydro-3,6-dideoxy-alpha-D-glucose + NAD(+) + H2O = CDP-4-dehydro-6-deoxy-alpha-D-glucose + NADH + H(+)
- ModelSEED rxn02432 (CDP-4-dehydro-3,6-dideoxy-D-glucose:NAD+ 3-oxydoreductase; CDP-4-dehydro-3,6-dideoxy-D-glucose:NAD(P)+ 3-oxidoreductase; CDP-4-dehydro-6-deoxyglucose reductase; CDP-4-keto-6-deoxy-D-glucose-3-dehydrogenase system; CDP-4-keto-6-deoxyglucose reductase; CDP-4-keto-deoxy-glucose reductase; NAD(P)H:CDP-4-keto-6-deoxy-D-glucose oxidoreductase; R03391; cytidine diphosphate 4-keto-6-deoxy-D-glucose-3-dehydrogenase; cytidine diphospho-4-keto-6-deoxy-D-glucose reductase): H2O + NAD + CDP-4-dehydro-3,6-dideoxy-D-glucose = NADH + H+ + CDP-4-dehydro-6-deoxy-D-glucose
